UBX2, Ubx2p (Saccharomyces cerevisiae S288c)

Lipid-related gene in the LIPID MAPS Proteome Database (LMP007510). Gene ID 854995. UniProt Q04228.

Synonyms: SEL1
Alternate names: Ubx2p
Function: Integral endoplasmic reticulum membrane protein that coordinates the assembly of the ER-associated protein degradation (ERAD) machinery at the ER membrane. Mediates binding of CDC48 to the E3 ubiquitin ligases SSM4/DOA10 and HRD1, and to ERAD substrates. Component of the DOA10 ubiquitin ligase complex, which is part of the ERAD-C pathway responsible for the rapid degradation of membrane proteins with misfolded cytoplasmic domains. ERAD-C substrates are ubiquitinated through DOA10 in conjunction with the E2 ubiquitin-conjugating enzymes UBC6 and UBC7-CUE1. Also component of the HRD1 ubiquitin ligase complex, which is part of the ERAD-L and ERAD-M pathways responsible for the rapid degradation of soluble lumenal and membrane proteins with misfolded lumenal domains (ERAD-L), or ER-membrane proteins with misfolded transmembrane domains (ERAD-M). ERAD-L substrates are ubiquitinated through HRD1 in conjunction with the E2 ubiquitin-conjugating enzymes UBC1 and UBC7-CUE1. Ubiquitinated substrates are then removed to the cytosol via the action of the UFD1-NPL4-CDC48/p97 (UNC) AAA ATPase complex and targeted to the proteasome. {ECO:0000269 PubMed:15258615, ECO:0000269 PubMed:16179952, ECO:0000269 PubMed:16179953, ECO:0000269 PubMed:16873066}.
Similarity: Contains 1 UBX domain. {ECO:0000305}.
Subcellular Location: Endoplasmic reticulum membrane {ECO:0000305}; Multi-pass membrane protein {ECO:0000305}.
Subunit: Component of the DOA10 complex which contains SSM4/DOA10, CDC48, NPL4, UFD1 AND UBX2/SEL1. The complex is composed of the membrane integral E3 ligase SSM4/DOA10 and the heterotrimeric UFD1-NPL4-CDC48/p97 (UNC) ATPase complex recuited by UBX2/SEL1. Component of the HRD1 complex which contains HRD1, HRD3, USA1, DER1, YOS9, KAR2, CDC48, NPL4, UFD1 AND UBX2/SEL1. The complex is composed of the core membrane complex, consisting of the E3 ligase HRD1 and its cofactors HRD3, DER1 and USA1, the substrate recruiting factors KAR2 and YOS9, and the heterotrimeric UFD1- NPL4-CDC48/p97 (UNC) ATPase complex recruited by UBX2/SEL1. Interacts with CDC48. {ECO:0000269 PubMed:15258615, ECO:0000269 PubMed:16179952, ECO:0000269 PubMed:16179953, ECO:0000269 PubMed:16873066}.
KEGG pathways: Protein processing in endoplasmic reticulum
GO function: protein binding, bridging (IPI)
GO process: ER-associated ubiquitin-dependent protein catabolic process (IMP); lipid particle organization (IMP); proteasome-mediated ubiquitin-dependent protein catabolic process (IMP)
GO component: Doa10p ubiquitin ligase complex (IDA); Hrd1p ubiquitin ligase ERAD-L complex (IDA); integral component of endoplasmic reticulum membrane (IDA); integral component of plasma membrane (IDA); lipid particle (IDA)
Domains: UBX domain